Pathway figure: Ingenuity pathway analysis of endocrine networks depicted in  through
Paper: A Systems Biology Preview of the Relationships Between Mineral and Metabolic Complications in Chronic Kidney Disease. L. Darryl Quarles. Semin Nephrol. ;33(2):130-142. PMC5079533, F4
Automatic matches of the figure's words to Homo sapiens gene names (unchecked): AIP, SPP1, PHEX, SLC34A1, KL, CASR, REN, BGLAP, RXRG, CALCA, VDR, FGFR2, FGFR1, CYP24A1, ACE, GNAQ, ACE2, INSR, ADRB2, APLN, INS, ARRB1, ADIPOQ, GNAS, UCP3, LEP, TRH, LEPR

Caption: Ingenuity pathway analysis of endocrine networks depicted in through . The Ingenuity Pathway Analysis systems identified multiple connections between these endocrine networks. Gene products are represented as nodes and biological relationships between two nodes are represented as a line. Continuous lines indicate direct interactions, and dashed lines represent indirect connections. Shapes of nodes symbolize functional classes of gene products. Notable genes identified in the network include ACE2, β-adrenergic receptor (ADRB), bone gamma-carboxylgutamic acid protein (BGLAP), Ocn, CASR, CYP24A1, CYP27B1, FGF23, FGFR, GPRC6A, insulin receptor (INSR), KL, leptin (LEP), leptin receptor (LEPR), PTH, PTH1R, renin (REN), vitamin D receptor (VDR), SPP1, TRPV5, uncoupling protein (UCP), phosphate regulating endopeptidase (Phex), alkaline phosphatase (Alp), glucocorticoid (GC).
